4-Hydroxyphenyl-4-hydroxybenzoate (cpd19484) in ModelSEED biochemistry

formula C13H10O4, charge 0, mass 230.0; SMILES O=C(Oc1ccc(O)cc1)c1ccc(O)cc1; InChIKey OQBPCYUKFSJTDU-UHFFFAOYSA-N

KEGG C18216

Formed in:
- 4,4'-Dihydroxybenzophenone => 4-Hydroxyphenyl-4-hydroxybenzoate (rxn15969, EC 1.14.-.-)
Consumed in:
- H2O + 4-Hydroxyphenyl-4-hydroxybenzoate => H+ + 4-Hydroxybenzoate + Quinol (rxn15970, EC 3.1.1.-)